Reaction catalysed:
- taxusin + reduced [NADPH--hemoprotein reductase] + O2 = 2alpha-hydroxytaxusin + oxidized [NADPH--hemoprotein reductase] + H2O + H(+)
- 7beta-hydroxytaxusin + reduced [NADPH--hemoprotein reductase] + O2 = 2alpha,7beta-dihydroxytaxusin + oxidized [NADPH--hemoprotein reductase] + H2O + H(+)
Rhea reactions: taxusin + reduced [NADPH--hemoprotein reductase] + O2 = 2alpha-hydroxytaxusin + oxidized [NADPH--hemoprotein reductase] + H2O + H(+) (RHEA:71399); 7beta-hydroxytaxusin + reduced [NADPH--hemoprotein reductase] + O2 = 2alpha,7beta-dihydroxytaxusin + oxidized [NADPH--hemoprotein reductase] + H2O + H(+) (RHEA:71407)
Cofactors recorded on its proteins: heme (2)
Pathways recorded on its proteins:
- Alkaloid biosynthesis; taxol biosynthesis (2)

Swiss-Prot proteins (2 in 2 organisms):
- Taxus canadensis (Canadian yew): T2AOH (Q6JD68)
- Taxus chinensis (Chinese yew) (Taxus wallichiana var. chinensis): T2AOH (Q5S1U2)

This is EC 1.14.14.183, taxoid 2alpha-hydroxylase.
Class: Oxidoreductases (EC 1.-.-.-) > Acting on paired donors, with incorporation or reduction of molecular oxygen. The oxygen incorporated need not be derived from O2 (EC 1.14.-.-) > With reduced flavin or flavoprotein as one donor, and incorporation of one atom of oxygen (EC 1.14.14.-)
Comments:
- A cytochrome P450 (heme-thiolate) protein from the yew tree Taxus cuspidata.
- Does not act on earlier intermediates in taxol biosynthesis.
